A KEGG ortholog group

Functional classification:
KEGG Orthology (KO) > Brite Hierarchies > Protein families: genetic information processing > Chaperones and folding catalysts
Chaperones and folding catalysts > Heat shock proteins > HSP70 / DNAK

Name of this ortholog: molecular chaperone HscA
KEGG ortholog K04044
Symbol: hscA

Genes in model organisms:
Escherichia coli K-12 MG1655: hscA
Pseudomonas aeruginosa PAO1: hscA

Cross-references:
COG: COG0443
GO: 0031072 0140662
TC: 1.A.33

References:
Kim JH et al. Specialized Hsp70 chaperone (HscA) binds preferentially to the disordered form, whereas J-protein (HscB) binds preferentially to the structured form of the iron-sulfur cluster scaffold protein (IscU). J Biol Chem 287:31406-13 (2012) doi:10.1074/jbc.M112.352617
